CBFB: innate immunity interactions
Curated in InnateDB. Organism: Homo sapiens.

RUNX1 physically associates with CBFB (physical association; RUNX1 DNA). anti tag coimmunoprecipitation, epithelial cell, cervical cancer cell line, PMID 24522927